Organism: Acidithiobacillus ferrooxidans (strain ATCC 53993 / BNL-5-31) (Leptospirillum ferrooxidans (ATCC 53993))

Member: S-adenosylmethionine:tRNA ribosyltransferase-isomerase, gene queA (Lferr_1718), UniProt B5EK09, EC 2.4.99.17
  7-aminomethyl-7-carbaguanosine(34) in tRNA + S-adenosyl-L-methionine = epoxyqueuosine(34) in tRNA + adenine + L-methionine + 2 H(+) [RHEA:32155]
  Location: Cytoplasm
  Function: Transfers and isomerizes the ribose moiety from AdoMet to the 7-aminomethyl group of 7-deazaguanine (preQ1-tRNA) to give epoxyqueuosine (oQ-tRNA).
  Evidence for the pathway: by sequence model
Member: NADPH-dependent 7-cyano-7-deazaguanine reductase, gene queF (Lferr_0899), UniProt B5EP57, EC 1.7.1.13
  7-aminomethyl-7-carbaguanine + 2 NADP(+) = 7-cyano-7-carbaguanine + 2 NADPH + 3 H(+) [RHEA:13409]
  Location: Cytoplasm
  Evidence for the pathway: by sequence model
Member: Queuine tRNA-ribosyltransferase, gene tgt (Lferr_1717), UniProt B5EK08, EC 2.4.2.29
  7-aminomethyl-7-carbaguanine + guanosine(34) in tRNA = 7-aminomethyl-7-carbaguanosine(34) in tRNA + guanine [RHEA:24104]
  Cofactors: Zn(2+)
  Function: Catalyzes the base-exchange of a guanine (G) residue with the queuine precursor 7-aminomethyl-7-deazaguanine (PreQ1) at position 34 (anticodon wobble position) in tRNAs with GU(N) anticodons (tRNA-Asp, -Asn, -His and -Tyr). Catalysis occurs through a double-displacement mechanism. The nucleophile active site attacks the C1' of nucleotide 34 to detach the guanine base from the RNA, forming a covalent enzyme-RNA intermediate. The proton acceptor active site deprotonates the incoming PreQ1, allowing a nucleophilic attack on the C1' of the ribose to form the product. After dissociation, two additional enzymatic reactions on the tRNA convert PreQ1 to queuine (Q), resulting in the hypermodified nucleoside queuosine (7-(((4,5-cis-dihydroxy-2-cyclopenten-1-yl)amino)methyl)-7-deazaguanosine).
  Evidence for the pathway: by sequence model

Pathway: tRNA-queuosine biosynthesis (trna modification) in Acidithiobacillus ferrooxidans (strain ATCC 53993 / BNL-5-31) (Leptospirillum ferrooxidans (ATCC 53993)).
